Cxxc1: innate immunity interactions
Curated in InnateDB. Organism: Mus musculus.

- Prdm9 interacts with Cxxc1 (physical association). two hybrid, PMID 27932493